A glycan

Properties
Mass: 1340.2
Composition: (Galf)3 (GlcNAc)3 (LRha)1 (P)1

The glycan described above: (Galf)3 (GlcNAc)3 (LRha)1 (P)1
KEGG glycan G05300

Cross-references
CCSD
GlyTouCan: G88688PP
JCGGDB: JCGG-STR011558
